Reaction: S-Adenosyl-L-methionine + GRGGFGGRGGFRGGRGG-NH2 <-> S-Adenosyl-L-homocysteine + GRGGFGGRGGFRGGRGG-methyl-arginine (SABIO-RK)

Homo sapiens: type I protein arginine methyltransferase (EC 2.1.1.319), PRMT3 (O60678). Source: Different methylation characteristics of protein arginine methyltransferase 1 and 3 toward the Ewing Sarcoma protein and a peptide (PMID 16044463).
  - S-Adenosyl-L-methionine + GRGGFGGRGGFRGGRGG-NH2 => GRGGFGGRGGFRGGRGG-methyl-arginine + S-Adenosyl-L-homocysteine; rate law Michaelis-Menten; recombinant; pH 7.4, 30 °C; Vmax 3.667e-09 M s^-1, Km(GRGGFGGRGGFRGGRGG-NH2) 3.5e-07 M, kcat/Km(GRGGFGGRGGFRGGRGG-NH2) 1e+05 M^-1 s^-1, concentration(S-Adenosyl-L-methionine) 0.0001 M, concentration(GRGGFGGRGGFRGGRGG-NH2) 0 to 5e-06 M, concentration(unknown compound) 1e-07 M, kcat 0.036 s^-1
  - S-Adenosyl-L-methionine + GRGGFGGRGGFRGGRGG-NH2 => GRGGFGGRGGFRGGRGG-methyl-arginine + S-Adenosyl-L-homocysteine; rate law Competitive product inhibition; recombinant; pH 7.4, 30 °C; Kd(S-Adenosyl-L-methionine) 3.9e-06 M, concentration(S-Adenosyl-L-methionine) 1e-05 M, Km(GRGGFGGRGGFRGGRGG-NH2) 3.5e-07 M, concentration(unknown compound) 1e-07 M, Ki(S-Adenosyl-L-homocysteine) 2.7e-06 M, concentration(S-Adenosyl-L-homocysteine) 0 to 0.0001 M, Ki(S-Adenosyl-L-homocysteine) 9.7e-06 M, Vmax 3.667e-09 M s^-1, concentration(GRGGFGGRGGFRGGRGG-NH2) 1e-06 M
Homo sapiens: type I protein arginine methyltransferase (EC 2.1.1.319), PRMT1 (Q99873). Source: Different methylation characteristics of protein arginine methyltransferase 1 and 3 toward the Ewing Sarcoma protein and a peptide (PMID 16044463).
  - GRGGFGGRGGFRGGRGG-NH2 + S-Adenosyl-L-methionine => S-Adenosyl-L-homocysteine + GRGGFGGRGGFRGGRGG-methyl-arginine; rate law Michaelis-Menten; recombinant; pH 7.4, 30 °C; Vmax 6.667e-10 M s^-1, kcat 0.0065 s^-1, concentration(unknown compound) 1e-07 M, kcat/Km(GRGGFGGRGGFRGGRGG-NH2) 8100 M^-1 s^-1, concentration(GRGGFGGRGGFRGGRGG-NH2) 0 to 5e-06 M, concentration(S-Adenosyl-L-methionine) 0.0001 M, Km(GRGGFGGRGGFRGGRGG-NH2) 8e-07 M
  - GRGGFGGRGGFRGGRGG-NH2 + S-Adenosyl-L-methionine => GRGGFGGRGGFRGGRGG-methyl-arginine + S-Adenosyl-L-homocysteine; rate law Competitive product inhibition; recombinant; pH 7.4, 30 °C; Km(GRGGFGGRGGFRGGRGG-NH2) 8e-07 M, Kd(S-Adenosyl-L-methionine) 1.1e-06 M, concentration(GRGGFGGRGGFRGGRGG-NH2) 1e-06 M, concentration(S-Adenosyl-L-methionine) 1e-05 M, Ki(S-Adenosyl-L-homocysteine) 8.6e-06 M, concentration(unknown compound) 1e-07 M, concentration(S-Adenosyl-L-homocysteine) 0 to 0.0001 M, Vmax 6.667e-10 M s^-1, Ki(S-Adenosyl-L-homocysteine) 8e-07 M
Homo sapiens: type I protein arginine methyltransferase (EC 2.1.1.319), PRMT8 (Q9NR22). Source: Identification of proteins interacting with protein arginine methyltransferase 8: the Ewing sarcoma (EWS) protein binds independent of its methylation state (PMID 18320585).
  - GRGGFGGRGGFRGGRGG-NH2 + S-Adenosyl-L-methionine => GRGGFGGRGGFRGGRGG-methyl-arginine + S-Adenosyl-L-homocysteine; tissue 293T cell; rate law Michaelis-Menten; recombinant; pH 8, 30 °C; Km(GRGGFGGRGGFRGGRGG-NH2) 1.3e-06 M, concentration(GRGGFGGRGGFRGGRGG-NH2) 0 to 2e-06 M, kcat/Km(GRGGFGGRGGFRGGRGG-NH2) 2.8e-10 M s^-1, concentration(unknown compound) 0.02 mg/ml, concentration(S-Adenosyl-L-methionine) 0.0005 M